Pyrroloquinoline quinone biosynthesis in Pseudomonas putida (strain ATCC 47054 / DSM 6125 / CFBP 8728 / NCIMB 11950 / KT2440)

Class: Cofactor biosynthesis

Member: Coenzyme PQQ synthesis protein A, gene pqqA (PP_0380), UniProt Q88QV4
  Function: Required for coenzyme pyrroloquinoline quinone (PQQ) biosynthesis. PQQ is probably formed by cross-linking a specific glutamate to a specific tyrosine residue and excising these residues from the peptide (By similarity).
Member: Coenzyme PQQ synthesis protein B, gene pqqB (PP_0379), UniProt Q88QV5
  Function: May be involved in the transport of PQQ or its precursor to the periplasm.
  Evidence for the pathway: by sequence model
Member: Pyrroloquinoline-quinone synthase, gene pqqC (PP_0378), UniProt Q88QV6, EC 1.3.3.11
  6-(2-amino-2-carboxyethyl)-7,8-dioxo-1,2,3,4,7,8-hexahydroquinoline-2,4-dicarboxylate + 3 O2 = pyrroloquinoline quinone + 2 H2O2 + 2 H2O + H(+) [RHEA:10692]
  Evidence for the pathway: by sequence model
Member: PqqA binding protein 1, gene pqqD1 (PP_0377), UniProt Q88QV7
  Function: Functions as a PqqA binding protein and presents PqqA to PqqE, in the pyrroloquinoline quinone (PQQ) biosynthetic pathway.
Member: PqqA binding protein 2, gene pqqD2 (PP_2681), UniProt Q88JG8
  Function: Functions as a PqqA binding protein and presents PqqA to PqqE, in the pyrroloquinoline quinone (PQQ) biosynthetic pathway.
Member: PqqA peptide cyclase, gene pqqE (PP_0376), UniProt Q88QV8, EC 1.21.98.4
  [PQQ precursor protein] + S-adenosyl-L-methionine = E-Y cross-linked-[PQQ precursor protein] + 5'-deoxyadenosine + L-methionine + H(+) [RHEA:56836]
  Cofactors: [4Fe-4S] cluster
  Evidence for the pathway: by sequence model
Member: Coenzyme PQQ synthesis protein F, gene pqqF (PP_0381), UniProt Q88QV3, EC 3.4.24.-
  Cofactors: Zn(2+)
  Function: Required for coenzyme pyrroloquinoline quinone (PQQ) biosynthesis. It is thought that this protein is a protease that cleaves peptides bond in a small peptide (gene pqqA), providing the glutamate and tyrosine residues which are necessary for the synthesis of PQQ (By similarity).
